PathWhiz transport with no transporter recorded (Rattus norvegicus)

PS(16:1(9Z)/20:4(5Z,8Z,11Z,14Z)): Endoplasmic Reticulum Membrane => Mitochondrial Inner Membrane
PE(16:1(9Z)/20:4(5Z,8Z,11Z,14Z)): Endoplasmic Reticulum Membrane <=> Mitochondrial Inner Membrane
PS(16:1(9Z)/20:4(8Z,11Z,14Z,17Z)): Endoplasmic Reticulum Membrane => Mitochondrial Inner Membrane
PE(16:1(9Z)/20:4(8Z,11Z,14Z,17Z)): Endoplasmic Reticulum Membrane <=> Mitochondrial Inner Membrane
PS(16:1(9Z)/20:5(5Z,8Z,11Z,14Z,17Z)): Endoplasmic Reticulum Membrane => Mitochondrial Inner Membrane
PE(16:1(9Z)/20:5(5Z,8Z,11Z,14Z,17Z)): Endoplasmic Reticulum Membrane <=> Mitochondrial Inner Membrane
PS(16:1(9Z)/22:0): Endoplasmic Reticulum Membrane => Mitochondrial Inner Membrane
PE(16:1(9Z)/22:0): Endoplasmic Reticulum Membrane <=> Mitochondrial Inner Membrane
PS(16:1(9Z)/22:1(13Z)): Endoplasmic Reticulum Membrane => Mitochondrial Inner Membrane
PE(16:1(9Z)/22:1(13Z)): Endoplasmic Reticulum Membrane <=> Mitochondrial Inner Membrane
PS(16:1(9Z)/22:2(13Z,16Z)): Endoplasmic Reticulum Membrane => Mitochondrial Inner Membrane
PE(16:1(9Z)/22:2(13Z,16Z)): Endoplasmic Reticulum Membrane <=> Mitochondrial Inner Membrane
PS(16:1(9Z)/22:4(7Z,10Z,13Z,16Z)): Endoplasmic Reticulum Membrane => Mitochondrial Inner Membrane
PE(16:1(9Z)/22:4(7Z,10Z,13Z,16Z)): Endoplasmic Reticulum Membrane <=> Mitochondrial Inner Membrane
PS(16:1(9Z)/22:5(4Z,7Z,10Z,13Z,16Z)): Endoplasmic Reticulum Membrane => Mitochondrial Inner Membrane
PE(16:1(9Z)/22:5(4Z,7Z,10Z,13Z,16Z)): Endoplasmic Reticulum Membrane <=> Mitochondrial Inner Membrane
PS(16:1(9Z)/22:5(7Z,10Z,13Z,16Z,19Z)): Endoplasmic Reticulum Membrane => Mitochondrial Inner Membrane
PE(16:1(9Z)/22:5(7Z,10Z,13Z,16Z,19Z)): Endoplasmic Reticulum Membrane <=> Mitochondrial Inner Membrane
PS(16:1(9Z)/22:6(4Z,7Z,10Z,13Z,16Z,19Z)): Endoplasmic Reticulum Membrane => Mitochondrial Inner Membrane
PE(16:1(9Z)/22:6(4Z,7Z,10Z,13Z,16Z,19Z)): Endoplasmic Reticulum Membrane <=> Mitochondrial Inner Membrane
PS(16:1(9Z)/24:0): Endoplasmic Reticulum Membrane => Mitochondrial Inner Membrane
PE(16:1(9Z)/24:0): Endoplasmic Reticulum Membrane <=> Mitochondrial Inner Membrane
PS(16:1(9Z)/24:1(15Z)): Endoplasmic Reticulum Membrane => Mitochondrial Inner Membrane
PE(16:1(9Z)/24:1(15Z)): Endoplasmic Reticulum Membrane <=> Mitochondrial Inner Membrane
PS(18:0/18:0): Endoplasmic Reticulum Membrane => Mitochondrial Inner Membrane
PE(18:0/18:0): Endoplasmic Reticulum Membrane <=> Mitochondrial Inner Membrane
PS(18:0/18:1(11Z)): Endoplasmic Reticulum Membrane => Mitochondrial Inner Membrane
PE(18:0/18:1(11Z)): Endoplasmic Reticulum Membrane <=> Mitochondrial Inner Membrane
PS(18:0/18:1(9Z)): Endoplasmic Reticulum Membrane => Mitochondrial Inner Membrane
PE(18:0/18:1(9Z)): Endoplasmic Reticulum Membrane <=> Mitochondrial Inner Membrane
PS(18:0/18:2(9Z,12Z)): Endoplasmic Reticulum Membrane => Mitochondrial Inner Membrane
PE(18:0/18:2(9Z,12Z)): Endoplasmic Reticulum Membrane <=> Mitochondrial Inner Membrane
PS(18:0/18:3(6Z,9Z,12Z)): Endoplasmic Reticulum Membrane => Mitochondrial Inner Membrane
PE(18:0/18:3(6Z,9Z,12Z)): Endoplasmic Reticulum Membrane <=> Mitochondrial Inner Membrane
PS(18:0/18:3(9Z,12Z,15Z)): Endoplasmic Reticulum Membrane => Mitochondrial Inner Membrane
PE(18:0/18:3(9Z,12Z,15Z)): Endoplasmic Reticulum Membrane <=> Mitochondrial Inner Membrane
PS(18:0/18:4(6Z,9Z,12Z,15Z)): Endoplasmic Reticulum Membrane => Mitochondrial Inner Membrane
PE(18:0/18:4(6Z,9Z,12Z,15Z)): Endoplasmic Reticulum Membrane <=> Mitochondrial Inner Membrane
PS(18:0/20:0): Endoplasmic Reticulum Membrane => Mitochondrial Inner Membrane
PE(18:0/20:0): Endoplasmic Reticulum Membrane <=> Mitochondrial Inner Membrane
PS(18:0/20:1(11Z)): Endoplasmic Reticulum Membrane => Mitochondrial Inner Membrane
PE(18:0/20:1(11Z)): Endoplasmic Reticulum Membrane <=> Mitochondrial Inner Membrane
PS(18:0/20:2(11Z,14Z)): Endoplasmic Reticulum Membrane => Mitochondrial Inner Membrane
PE(18:0/20:2(11Z,14Z)): Endoplasmic Reticulum Membrane <=> Mitochondrial Inner Membrane
PS(18:0/20:3(5Z,8Z,11Z)): Endoplasmic Reticulum Membrane => Mitochondrial Inner Membrane
PE(18:0/20:3(5Z,8Z,11Z)): Endoplasmic Reticulum Membrane <=> Mitochondrial Inner Membrane
PS(18:0/20:3(8Z,11Z,14Z)): Endoplasmic Reticulum Membrane => Mitochondrial Inner Membrane
PE(18:0/20:3(8Z,11Z,14Z)): Endoplasmic Reticulum Membrane <=> Mitochondrial Inner Membrane
PS(18:0/20:4(5Z,8Z,11Z,14Z)): Endoplasmic Reticulum Membrane => Mitochondrial Inner Membrane
PE(18:0/20:4(5Z,8Z,11Z,14Z)): Endoplasmic Reticulum Membrane <=> Mitochondrial Inner Membrane
PS(18:0/20:4(8Z,11Z,14Z,17Z)): Endoplasmic Reticulum Membrane => Mitochondrial Inner Membrane
PE(18:0/20:4(8Z,11Z,14Z,17Z)): Endoplasmic Reticulum Membrane <=> Mitochondrial Inner Membrane
PS(18:0/20:5(5Z,8Z,11Z,14Z,17Z)): Endoplasmic Reticulum Membrane => Mitochondrial Inner Membrane
PE(18:0/20:5(5Z,8Z,11Z,14Z,17Z)): Endoplasmic Reticulum Membrane <=> Mitochondrial Inner Membrane
PS(18:0/22:0): Endoplasmic Reticulum Membrane => Mitochondrial Inner Membrane
PE(18:0/22:0): Endoplasmic Reticulum Membrane <=> Mitochondrial Inner Membrane
PS(18:0/22:1(13Z)): Endoplasmic Reticulum Membrane => Mitochondrial Inner Membrane
PE(18:0/22:1(13Z)): Endoplasmic Reticulum Membrane <=> Mitochondrial Inner Membrane
PS(18:0/22:2(13Z,16Z)): Endoplasmic Reticulum Membrane => Mitochondrial Inner Membrane
PE(18:0/22:2(13Z,16Z)): Endoplasmic Reticulum Membrane <=> Mitochondrial Inner Membrane
PS(18:0/22:4(7Z,10Z,13Z,16Z)): Endoplasmic Reticulum Membrane => Mitochondrial Inner Membrane
PE(18:0/22:4(7Z,10Z,13Z,16Z)): Endoplasmic Reticulum Membrane <=> Mitochondrial Inner Membrane
PS(18:0/22:5(4Z,7Z,10Z,13Z,16Z)): Endoplasmic Reticulum Membrane => Mitochondrial Inner Membrane
PE(18:0/22:5(4Z,7Z,10Z,13Z,16Z)): Endoplasmic Reticulum Membrane <=> Mitochondrial Inner Membrane
PS(18:0/22:5(7Z,10Z,13Z,16Z,19Z)): Endoplasmic Reticulum Membrane => Mitochondrial Inner Membrane
PE(18:0/22:5(7Z,10Z,13Z,16Z,19Z)): Endoplasmic Reticulum Membrane <=> Mitochondrial Inner Membrane
PS(18:0/22:6(4Z,7Z,10Z,13Z,16Z,19Z)): Endoplasmic Reticulum Membrane => Mitochondrial Inner Membrane
PE(18:0/22:6(4Z,7Z,10Z,13Z,16Z,19Z)): Endoplasmic Reticulum Membrane <=> Mitochondrial Inner Membrane
PS(18:0/24:0): Endoplasmic Reticulum Membrane => Mitochondrial Inner Membrane
PE(18:0/24:0): Endoplasmic Reticulum Membrane <=> Mitochondrial Inner Membrane
PS(18:0/24:1(15Z)): Endoplasmic Reticulum Membrane => Mitochondrial Inner Membrane
PE(18:0/24:1(15Z)): Endoplasmic Reticulum Membrane <=> Mitochondrial Inner Membrane
PS(18:1(11Z)/18:1(11Z)): Endoplasmic Reticulum Membrane => Mitochondrial Inner Membrane
PE(18:1(11Z)/18:1(11Z)): Endoplasmic Reticulum Membrane <=> Mitochondrial Inner Membrane
PS(18:1(11Z)/18:1(9Z)): Endoplasmic Reticulum Membrane => Mitochondrial Inner Membrane
PE(18:1(11Z)/18:1(9Z)): Endoplasmic Reticulum Membrane <=> Mitochondrial Inner Membrane
PS(18:1(11Z)/18:2(9Z,12Z)): Endoplasmic Reticulum Membrane => Mitochondrial Inner Membrane
PE(18:1(11Z)/18:2(9Z,12Z)): Endoplasmic Reticulum Membrane <=> Mitochondrial Inner Membrane
PS(18:1(11Z)/18:3(6Z,9Z,12Z)): Endoplasmic Reticulum Membrane => Mitochondrial Inner Membrane
PE(18:1(11Z)/18:3(6Z,9Z,12Z)): Endoplasmic Reticulum Membrane <=> Mitochondrial Inner Membrane
PS(18:1(11Z)/18:3(9Z,12Z,15Z)): Endoplasmic Reticulum Membrane => Mitochondrial Inner Membrane
PE(18:1(11Z)/18:3(9Z,12Z,15Z)): Endoplasmic Reticulum Membrane <=> Mitochondrial Inner Membrane
PS(18:1(11Z)/18:4(6Z,9Z,12Z,15Z)): Endoplasmic Reticulum Membrane => Mitochondrial Inner Membrane
PE(18:1(11Z)/18:4(6Z,9Z,12Z,15Z)): Endoplasmic Reticulum Membrane <=> Mitochondrial Inner Membrane
PS(18:1(11Z)/20:0): Endoplasmic Reticulum Membrane => Mitochondrial Inner Membrane
PE(18:1(11Z)/20:0): Endoplasmic Reticulum Membrane <=> Mitochondrial Inner Membrane
PS(18:1(11Z)/20:1(11Z)): Endoplasmic Reticulum Membrane => Mitochondrial Inner Membrane
PE(18:1(11Z)/20:1(11Z)): Endoplasmic Reticulum Membrane <=> Mitochondrial Inner Membrane
PS(18:1(11Z)/20:2(11Z,14Z)): Endoplasmic Reticulum Membrane => Mitochondrial Inner Membrane
PE(18:1(11Z)/20:2(11Z,14Z)): Endoplasmic Reticulum Membrane <=> Mitochondrial Inner Membrane
PS(18:1(11Z)/20:3(5Z,8Z,11Z)): Endoplasmic Reticulum Membrane => Mitochondrial Inner Membrane
PE(18:1(11Z)/20:3(5Z,8Z,11Z)): Endoplasmic Reticulum Membrane <=> Mitochondrial Inner Membrane
PS(18:1(11Z)/20:3(8Z,11Z,14Z)): Endoplasmic Reticulum Membrane => Mitochondrial Inner Membrane
PE(18:1(11Z)/20:3(8Z,11Z,14Z)): Endoplasmic Reticulum Membrane <=> Mitochondrial Inner Membrane
PS(18:1(11Z)/20:4(5Z,8Z,11Z,14Z)): Endoplasmic Reticulum Membrane => Mitochondrial Inner Membrane
PE(18:1(11Z)/20:4(5Z,8Z,11Z,14Z)): Endoplasmic Reticulum Membrane <=> Mitochondrial Inner Membrane
PS(18:1(11Z)/20:4(8Z,11Z,14Z,17Z)): Endoplasmic Reticulum Membrane => Mitochondrial Inner Membrane